CFAP141 (Homo sapiens): relations recorded in Comparative Toxicogenomics Database

CFAP141 is affected by (+)-catechin [PMID 24763279]; Arsenic [PMID 25304211]; Licochalcone B [PMID 33647349]; aristolochic acid A [PMID 33212167].